Csn1s1 (MGI:MGI:88540)
Organism: Mus musculus
Type: Gene Ontology causal activity model

Annotated activities:
- Csn1s1 has molecular sequestering activity [PMID 21789179]
- Csn1s1 acts causally upstream of or within lactation [PMID 21789179]
- Csn1s1 has nutrient reservoir activity [PMID 21789179]
Other statements:
- Csn1s1 (located in extracellular region (part of mammary gland milk)) [PMID 16106354, PMID 21789179]